Characterised fungal biosynthetic genes: beticolin 1 (FunBGCs)

Organism: Cercospora sp. JNU001

Genes, in cluster order
- BTG9 (WAU16869.1; 268 aa, +): short-chain dehydrogenase/reductase BTG9

References: PMID 35862137